DUMP biosynthesis in Brucella abortus biovar 1 (strain 9-941)

Class: Pyrimidine metabolism

Sub-pathway: dUMP from dCTP (dUTP route)
Step 2 of 2: Deoxyuridine 5'-triphosphate nucleotidohydrolase, gene dut (BruAb1_1660), UniProt Q57BK5, EC 3.6.1.23
  dUTP + H2O = dUMP + diphosphate + H(+) [RHEA:10248]
  Cofactors: Mg(2+)
  Evidence for the pathway: by sequence model
